Data on one enzyme class from the literature (BRENDA) (part 2 of 2)
Reaction: hydrolysis of proteins, including basement membrane collagen and azocasein. Preferential cleavage: Arg-Arg-/- in small molecule substrates including Z-Arg-Arg-/-NHMec
Cloning in Entamoeba histolytica: DNA and amino acid sequence determination [Jacobs 1998]; gene Ehcp112, gene is encoded adjacent to Ehadh112, the latter encoding an adhesin that is covalently connected to the enzyme by electrostatic forces, DNA sequence determination and analysis, expression as His-tagged enzyme in Escherichia coli BL21(DE3) [Garcia-Rivera 1999]; expression of the His-tagged inactive pro-enzyme in Escherichia coli BL21(DE3) [Hellberg 2002]; gene ehcp112, functional expression of the His-tagged full-length EhCP112 zymogen, containing the signal peptide and the pro-peptide, in Escherichia coli strain BL21 [Ocadiz 2005]; functional expression of EhCP5 [Moncada 2006]; expression of partial gene ehcp1 in Escherichia coli as GST-fusion protein, expression of functional EhCP2 in insect cells using the baculovirus transfection system [Scholze 2004]; genes ehcp1, ehcp2, and ehcp5, stable episomal transfection, overexpression of EhCP5 highly increases activity of EhCP1, EhCP2, and EhCP5 in recombinant amoeba and cytopathic activity, while overexpression of EhCP1 or 2 enhances only the single activity and moderately enhances cytopathic activity, overview [Tillack 2006]; expressed as His-tag and thioredoxin fusin protein in Escherichia coli [Melendez-Lopez 2007]; expressed as His-tag fusion protein in Escherichia coli BL21(DE3), formation of inclusion bodies [Sato 2006]; recombinant expression of the His-tagged enzyme in Escherichia coli inclusion bodies [Quintas-Granados 2009]; expressed in Escherichia coli C43 cells [Zamudio-Prieto 2014]; expressed in Escherichia coli BL21(DE3) cells [Ghosh 2015]
Purification in Entamoeba histolytica: partial [Scholze 1984]; 15fold, to homogeneity [Spinella 1999]; to homogeneity [Jacobs 1998, Scholze 2004]; recombinant His-tagged enzyme from Escherichia coli [Garcia-Rivera 1999]; recombinant His-tagged inactive pro-enzyme to homogeneity [Hellberg 2002]; recombinant His-tagged full-length EhCP112 zymogen, containing the signal peptide and the pro-peptide, from Escherichia coli strain BL21 by nickel affinity chromatography [Ocadiz 2005]; recombinant protein using His-tag under denaturating conditions [Melendez-Lopez 2007, Sato 2006]; recombinant refolded His-tagged enzyme by nickel affinity chromatography [Quintas-Granados 2009]; Ni-Sepharose column chromatography [Zamudio-Prieto 2014]; Ni2+-NTA resin column chromatography, and gel filtration [Ghosh 2015]
Renaturation in Entamoeba histolytica: renaturation of purified inactive pro-enzyme by a 100fold dilution in a buffer containing reduced and oxidized thiols leading to a soluble inactive pro-enzyme [Hellberg 2002]; dialysis against refolding buffer [Sato 2006]; recombinant His-tagged enzyme, solvation in 20 mM sodium phosphate, pH 7.4, 0.5 M NaCl, 10 mM imidazole, and 8 M urea, refolding and processing of the inactive precursor, ppEhCP112, to a 35.5 kDa mature and active enzyme, EhCP112 [Quintas-Granados 2009]; 2 mM SDS is the only surfactant that is effective at promoting the refolding and activation of the enzyme [Zamudio-Prieto 2014]; using 50 mM Tris pH 6.8,150 mM NaCl, 5% (v/v) glycerol, 0.5 mM oxidised glutathione, 3 mM reduced glutathione, at 4°C [Ghosh 2015]
pH Optimum in Entamoeba histolytica: 7.4 assay at [Lidell 2006]
Natural substrates and products in Entamoeba histolytica HM1:IMSS: protein + H2O -> peptides [Spinella 1999]; cysteine proteinases play a central role in tissue invasion and disruption of host defenses by digesting components of the extracellular matrix, immunoglobulins, complement, and cytokines [Melendez-Lopez 2007]; Muc2 + H2O -> ? [Hou 2010]
Substrates and products in Entamoeba histolytica HM1:IMSS: Gelatin + H2O -> ? [Spinella 1999, Ghosh 2015]; no activity with N-benzyloxycarbonyl-Val-Lys-Met-7-amido-4-methylcoumarin and succinyl-LLVY-7-amido-4-methylcoumarin [Spinella 1999]; N-benzyloxycarbonyl-L-arginyl-7-amido-4-methylcoumarin + H2O -> N-benzyloxycarbonyl-L-arginine + 7-amino-4-methylcoumarin (17% of the activity with N-benzyloxycarbonyl-L-arginyl-L-arginyl-7-amido-4-methylcoumarin) [Spinella 1999]; N-benzyloxycarbonyl-L-arginyl-L-arginyl-7-amido-4-methylcoumarin + H2O -> N-benzyloxycarbonyl-L-arginyl-L-arginine + 7-amino-4-methylcoumarin [Spinella 1999]; immunoglobulin G + H2O -> ? (heavy chain, protein from human) [Melendez-Lopez 2007]; no activity with Z-Phe-Arg-4-amido-7-methylcoumarin [Melendez-Lopez 2007]; Z-Ala-Arg-Arg-7-amido-4-methylcoumarin + H2O -> Z-Ala-Arg-Arg + 7-amino-4-methylcoumarin [Melendez-Lopez 2007]; Z-Arg-Arg-7-amido-4-methylcoumarin + H2O -> Z-Arg-Arg + 7-amino-4-methylcoumarin [Melendez-Lopez 2007]; azocasein + H2O -> ? [Ghosh 2015]

Enzyme: EC 3.4.22.35: Histolysain.
Names used in Entamoeba histolytica: Entamoeba histolytica cysteine-proteinase [Franco 1999]; Entamoeba histolytica cysteine protease [Spinella 1999, Garcia-Rivera 1999]; Entamoeba histolytica cysteine proteinase [Moncada 2003]; CP5 [Jacobs 1998, Mitra 2007, Sato 2006, Freitas 2009]; enzyme is a member of the cysteine proteinase family [Jacobs 1998]; EhCP112 [Garcia-Rivera 1999, Ocadiz 2005, Quintas-Granados 2009]; Entamoeba histolytica 112kDa adhesin (together with a protein with an adherence domain EhADH112) [Garcia-Rivera 1999]; EhCP5 [Hellberg 2002, Moncada 2006, Tillack 2006]; Entamoeba histolytica cysteine proteinase 5 [Hellberg 2002]; cysteine protease 5 [Moncada 2006, Sato 2006]; amoebapain [Scholze 2004]; EhCP1 [Scholze 2004, Tillack 2006, Melendez-Lopez 2007]; EhCP2 [Scholze 2004, Tillack 2006, Pertuz Belloso 2004]; Histolysin [Scholze 2004]; the enzyme belongs to the C1 peptidase family [Scholze 2004]; cysteine protease 2 [Pertuz Belloso 2004, Sato 2006]; cysteine protease [Saito-Nakano 2007]; CP1 [Mitra 2007, Sato 2006]; CP2 [Mitra 2007, Sato 2006]; cysteine protease 1 (one of the three major cysteine proteases) [Mitra 2007]; cysteine protease 2 (one of the three major cysteine proteases) [Mitra 2007]; cysteine protease 5 (one of the three major cysteine proteases) [Mitra 2007]; cysteine proteinase 1 [Melendez-Lopez 2007]; cysteine protease 1 [Sato 2006]; cysteine proteinase 5 [Freitas 2009, Hou 2010]; CP1 (isoform) [Casados-Vazquez 2011]; CP2 (isoform) [Casados-Vazquez 2011]; CP5 (isoform) [Casados-Vazquez 2011]; PCP5 (isoform) [Hou 2010]; ppEhCP-B9 [Zamudio-Prieto 2014]; CP6 [Ghosh 2015]; cysteine protease 6 [Ghosh 2015]
Protein in Entamoeba histolytica HM1:IMSS: and its derivative clone A [Spinella 1999]; studied in [Melendez-Lopez 2007, Casados-Vazquez 2011, Hou 2010]; EHI_151440 (C4LSI6) [Ghosh 2015]
Protein in Entamoeba dispar: gene edcp2 or acp2 [Scholze 2004]
Names used in Entamoeba dispar: Histolysin [Scholze 2004]; the enzyme belongs to the C1 peptidase family [Scholze 2004]
Protein in Entamoeba histolytica HM 1:IMSS: studied in [Perez-Montfort 1987]

References:
[Scholze 1984] Scholze, H.; Werries, E. A weakly acidic protease has a powerful proteolytic activity in Entamoeba histolytica (1984), Mol. Biochem. Parasitol., 11, 293-300.
[Perez-Montfort 1987] Perez-Montfort, R.; Ostoa-Saloma, P.; Velazquez-Medina, L.; Montfort, I.; Becker, I. Catalytic classes of proteinases of Entamoeba histolytica (1987), Mol. Biochem. Parasitol., 26, 87-97.
[Franco 1999] Franco, E.; de Araujo Soares, R.M.; Meza, I. Specific and reversible inhibition of Entamoeba histolytica cysteine-proteinase activities by Zn2+: implications for adhesion and cell damage (1999), Arch. Med. Res., 30, 82-88.
[Spinella 1999] Spinella, S.; Levavasseur, E.; Petek, F.; Rigothier, M.C. Purification and biochemical characterization of a novel cysteine protease of Entamoeba histolytica (1999), Eur. J. Biochem., 266, 170-180.
[Moncada 2003] Moncada, D.; Keller, K.; Chadee, K. Entamoeba histolytica cysteine proteinases disrupt the polymeric structure of colonic mucin and alter its protective function (2003), Infect. Immun., 71, 838-844.
[Jacobs 1998] Jacobs, T.; Bruchhaus, I.; Dankebar, T.; Tannich, E.; Leippe, M. Isolation and molecular characterization of a surface-bound proteinase of Entamoeba histolytica (1998), Mol. Microbiol., 27, 169-276.
[Garcia-Rivera 1999] Garcia-Rivera, G.; Rodriguez, M.A.; Ocadiz, R.; Martinez-Lopez, M.C.; Arroyo, R.; Gonzalez-Robles, A.; Orozco, E. Entamoeba histolytica: a novel cysteine protease and an adhesin form the 112kDa surface protein (1999), Mol. Microbiol., 33, 556-568.
[Hellberg 2002] Hellberg, A.; Nowak, N.; Leippe, M.; Tannich, E.; Bruchhaus, I. Recombinant expression and purification of an enzymatically active cysteine proteinase of the protozoan parasite Entamoeba histolytica (2002), Protein Expr. Purif., 24, 131-137.
[Ocadiz 2005] Ocadiz, R.; Orozco, E.; Carrillo, E.; Quintas, L.I.; Ortega-Lopez, J.; Garcia-Perez, R.M.; Sanchez, T.; Castillo-Juarez, B.A.; Garcia-Rivera, G.; Rodriguez, M.A. EhCP112 is an Entamoeba histolytica secreted cysteine protease that may be involved in the parasite-virulence (2005), Cell. Microbiol., 7, 221-232.
[Moncada 2006] Moncada, D.; Keller, K.; Ankri, S.; Mirelman, D.; Chadee, K. Antisense inhibition of Entamoeba histolytica cysteine proteases inhibits colonic mucus degradation (2006), Gastroenterology, 130, 721-730.
[Scholze 2004] Scholze, H.; Tannich, E. Histolysain and other Entamoeba cysteine endopeptidases (2004), Handbook of Proteolytic Enzymes (Barrett, A.J., Rawlings, N.D., Woessner, J.F., eds), 2, 1164-1166.
[Tillack 2006] Tillack, M.; Nowak, N.; Lotter, H.; Bracha, R.; Mirelman, D.; Tannich, E.; Bruchhaus, I. Increased expression of the major cysteine proteinases by stable episomal transfection underlines the important role of EhCP5 for the pathogenicity of Entamoeba histolytica (2006), Mol. Biochem. Parasitol., 149, 58-64.
[Pertuz Belloso 2004] Pertuz Belloso, S.; Ostoa Saloma, P.; Benitez, I.; Soldevila, G.; Olivos, A.; Garcia-Zepeda, E. Entamoeba histolytica cysteine protease 2 (EhCP2) modulates leucocyte migration by proteolytic cleavage of chemokines (2004), Parasite Immunol., 26, 237-241.
[Lidell 2006] Lidell, M.E.; Moncada, D.M.; Chadee, K.; Hansson, G.C. Entamoeba histolytica cysteine proteases cleave the MUC2 mucin in its C-terminal domain and dissolve the protective colonic mucus gel (2006), Proc. Natl. Acad. Sci. USA, 103, 9298-9303.
[Saito-Nakano 2007] Saito-Nakano, Y.; Mitra, B.N.; Nakada-Tsukui, K.; Sato, D.; Nozaki, T. Two Rab7 isotypes, EhRab7A and EhRab7B, play distinct roles in biogenesis of lysosomes and phagosomes in the enteric protozoan parasite Entamoeba histolytica (2007), Cell. Microbiol., 9, 1796-1808.
[Mitra 2007] Mitra, B.N.; Saito-Nakano, Y.; Nakada-Tsukui, K.; Sato, D.; Nozaki, T. Rab11B small GTPase regulates secretion of cysteine proteases in the enteric protozoan parasite Entamoeba histolytica (2007), Cell. Microbiol., 9, 2112-2125.
[Melendez-Lopez 2007] Melendez-Lopez, S.G.; Herdman, S.; Hirata, K.; Choi, M.H.; Choe, Y.; Craik, C.; Caffrey, C.R.; Hansell, E.; Chavez-Munguia, B.; Chen, Y.T.; Roush, W.R.; McKerrow, J.; Eckmann, L.; Guo, J.; Stanley, S.L.; Reed, S.L. Use of recombinant Entamoeba histolytica cysteine proteinase 1 to identify a potent inhibitor of amebic invasion in a human colonic model (2007), Eukaryot. Cell, 6, 1130-1136.
[Sato 2006] Sato, D.; Nakada-Tsukui, K.; Okada, M.; Nozaki, T. Two cysteine protease inhibitors, EhICP1 and 2, localized in distinct compartments, negatively regulate secretion in Entamoeba histolytica (2006), FEBS Lett., 580, 5306-5312.
[Quintas-Granados 2009] Quintas-Granados, L.I.; Orozco, E.; Brieba, L.G.; Arroyo, R.; Ortega-Lopez, J. Purification, refolding and autoactivation of the recombinant cysteine proteinase EhCP112 from Entamoeba histolytica (2009), Protein Expr. Purif., 63, 26-32.
[Freitas 2009] Freitas, M.A.; Fernandes, H.C.; Calixto, V.C.; Martins, A.S.; Silva, E.F.; Pesquero, J.L.; Gomes, M.A. Entamoeba histolytica: cysteine proteinase activity and virulence. Focus on cysteine proteinase 5 expression levels (2009), Exp. Parasitol., 122, 306-309.
[Casados-Vazquez 2011] Casados-Vazquez, L.E.; Lara-Gonzalez, S.; Brieba, L.G. Crystal structure of the cysteine protease inhibitor 2 from Entamoeba histolytica: functional convergence of a common protein fold (2011), Gene, 471, 45-52.
[Hou 2010] Hou, Y.; Mortimer, L.; Chadee, K. Entamoeba histolytica cysteine proteinase 5 binds integrin on colonic cells and stimulates NFkappaB-mediated pro-inflammatory responses (2010), J. Biol. Chem., 285, 35497-35504.
[Zamudio-Prieto 2014] Zamudio-Prieto, O.; Benitez-Cardoza, C.; Arroyo, R.; Ortega-Lopez, J. Conformational changes induced by detergents during the refolding of chemically denatured cysteine protease ppEhCP-B9 from Entamoeba histolytica (2014), Biochim. Biophys. Acta, 1844, 1299-1306.
[Ghosh 2015] Ghosh, A.; Raha, S. Molecular and functional characterisation of a stress responsive cysteine protease, EhCP6 from Entamoeba histolytica (2015), Protein Expr. Purif., 109, 55-61.